One subsystem of Staphylococcus aureus N315 (BioModels MODEL2007150001), a genome-scale metabolic model of Staphylococcus aureus: 4 reactions and 2 genes.
The model assigns no subsystems; reactions are grouped by the KEGG pathway of their KEGG reaction, so a group may be only a fragment of its pathway.

reaction | equation | compartment | EC | gene rule | PMID
4-Nitrophenyl phosphate phosphohydrolase | 4-Nitrophenyl phosphate + H2O ⇌ 4-Nitrophenol + Orthophosphate | cytosol | 3.1.3.1, 3.1.3.2, 3.1.3.41 | SA2420 | -
Benzoyl phosphate phosphohydrolase | Benzoyl phosphate + H2O ⇌ Benzoate + Orthophosphate | cytosol | 3.6.1.7 | SA1236 | -
(S)-3-Hydroxybutanoyl-CoA hydro-lyase | (S)-3-Hydroxybutanoyl-CoA ⇌ Crotonoyl-CoA + H2O | cytosol | 4.2.1.17 | - | -
rxn03577 | 4-Nitrocatechol + Oxygen + 3 H+ ⇌ Benzene-1,2,4-triol + Nitrite + H2O | cytosol | 1.14.-.- | - | -

Subsystem: Aminobenzoate degradation